Organism: Pseudomonas aeruginosa PAO1
Location: Cytoplasmic Membrane
General function: transport
Specific function: transporter activity

Gene Ontology:
Component: integral component of membrane; membrane
Function: transporter activity
Process: transport

Protein: probable amino acid permease (PA2202)